Organism: Mus musculus
Assembly: Heterotrimer

Components:
1. C3 processed chain (Complement C3, UniProt P01027-PRO_0000005918), 1 copy
2. C3 processed chain (Complement C3, UniProt P01027-PRO_0000005919), 1 copy
3. Cfb processed chain (Complement factor B, UniProt P04186-PRO_0000027550), 1 copy

EC: 3.4.21.47
Evidence: biological system reconstruction evidence based on inference from background scientific knowledge used in manual assertion (ECO:0005547)
References: PMID 26489954, PMID 27782331, PMID 27031863

Complex: Alternative pathway fluid-phase C3 convertase complex C3(H2O)Bb
Complex Portal accession: CPX-5893

A serine-type endopeptidase complex of the alternative pathway of complement activation of the innate immune system. Cleaves Complement C3 precurser (P01027) into anaphylatoxin C3A (P01027-PRO_0000005920) and nascent convertase core-component C3b (CPX-988). Restricted to the fluid-phase. C3(H2O)Bb convertase is very unstable and readily inactivated by Factor H (P06909) thus regulating the amount of spontaneously available C3 convertase initiating the alternative pathway.

Properties: The alternative pathway is continuously activated at a low level. C3 precursor is first processed by the removal of 4 Arg residues and spontaneous hydrolysis due to the breakdown of the internal thioester bond forms C3(H2O) (disulfide bonded P01027-PRO_0000005919 & P01027-PRO_0000005918). C3(H2O) subsequently binds factor B that is cleaved by Factor D (P03953) into 2 fragments: CFBa and CFBb. CFBb, a serine protease, then combines with complement factor C3(H2O) or C3b to generate the C3 or C5 convertases. Proteolytic cleavage of C3 to C3b is accompanied by large conformational changes that result in the exposure of cryptic binding sites required for convertase assembly and regulation. This includes a significant movement of the thioester-bond-containing domain through which C3b attaches to target surfaces.

Gene Ontology: serine-type endopeptidase activity (GO:0004252); extracellular space (GO:0005615); positive regulation of opsonization (GO:1903028); complement activation (GO:0006956); positive regulation of immune response (GO:0050778)